PRPF4B: innate immunity interactions
Curated in InnateDB. Organism: Homo sapiens.

- ZRANB2 interacts with PRPF4B (physical association). anti tag coimmunoprecipitation, epithelial cell, embryonic kidney cell line, PMID 26186194